Organism: Homo sapiens

Receptors in cell-cell communication lists:
- FLT4 (Vascular endothelial growth factor receptor 3): listed by CellCall (via LIANA), CellChatDB (via LIANA), CellChatDB v2, CellPhoneDB v5, CellTalkDB, Cellinker (via LIANA), ConnectomeDB2025, Guide to Pharmacology (via LIANA), ICELLNET (via LIANA), ICELLNET v2, LRdb, NicheNet v1, NicheNet v2, OmniPath ligrecextra, Pavlicev 2017, Qiao 2014, connectomeDB2020; VEGF signalling; secreted signaling; KEGG: hsa04370; Signaling by Vascular endothelial growth factor; ligand-receptor; Growth factor: VEGF family; secreted ligand; stimulation; PMID 16633338, 16336962, 11532940, 9435229, 21148085, 11279005, 18593464
- KDR (Vascular endothelial growth factor receptor 2): listed by CellCall (via LIANA), CellChatDB (via LIANA), CellChatDB v2, CellPhoneDB v5, CellTalkDB, Cellinker (via LIANA), ConnectomeDB2025, ICELLNET (via LIANA), ICELLNET v2, LRdb, NicheNet v1, NicheNet v2, OmniPath ligrecextra, Pavlicev 2017, Qiao 2014, connectomeDB2020; VEGF signalling; secreted signaling; KEGG: hsa04370; Signaling by Vascular endothelial growth factor; ligand-receptor; Growth factor: VEGF family; secreted ligand; stimulation; PMID 16633338, 16835467, 9435229
- ITGA9 (Integrin alpha-9): listed by CellTalkDB, Cellinker (via LIANA), ConnectomeDB2025, LIANA consensus, LRdb, NicheNet v1, NicheNet v2, OmniPath ligrecextra, Qiao 2014, connectomeDB2020; secreted ligand; inferred from the human pair; predicted; PMID 15590642
- NRP2 (Neuropilin-2): listed by CellTalkDB, Cellinker (via LIANA), ConnectomeDB2025, LIANA consensus, LRdb, NicheNet v1, NicheNet v2, OmniPath ligrecextra, Qiao 2014, connectomeDB2020; secreted ligand; predicted; stimulation; PMID 16816121, 9435229
- ITGB1 (Integrin beta-1): listed by CellTalkDB, ConnectomeDB2025, LIANA consensus, LRdb, NicheNet v2, OmniPath ligrecextra, Qiao 2014; inferred from the human pair; PMID 15590642
- FLT1 (Vascular endothelial growth factor receptor 1): listed by CellCall (via LIANA), CellTalkDB, LIANA consensus, LRdb, NicheNet v2, OmniPath ligrecextra; stimulation; PMID 32196115
- ITGA1 (Integrin alpha-1): listed by CellTalkDB, LIANA consensus, LRdb, NicheNet v2, OmniPath ligrecextra; PMID 32196115
- ITGA2 (Integrin alpha-2): listed by CellTalkDB, LIANA consensus, LRdb, NicheNet v2, OmniPath ligrecextra; PMID 32196115
- ITGA4 (Integrin alpha-4): listed by CellTalkDB, LIANA consensus, LRdb, NicheNet v2, OmniPath ligrecextra; PMID 32196115
- ITGA5 (Integrin alpha-5): listed by CellTalkDB, LIANA consensus, LRdb, NicheNet v2, OmniPath ligrecextra; PMID 32196115
- FLT4+KDR: listed by CellChatDB (via LIANA), CellChatDB v2, LIANA consensus; VEGF signalling; secreted signaling; PMID 16633338
- NRP1 (Neuropilin-1): listed by NicheNet v1, Qiao 2014; predicted

Ligand: VEGFD
Protein name: Vascular endothelial growth factor D